Relations of Homo sapiens MARK2 in PhosphoSitePlus, through Pathway Commons

MARK2 controls phosphorylation of ARHGEF2 [PMID 19362540, 19690332, 19691289, 20406887, 20736484, 21513698 and 17 more]; BAIAP2 [PMID 18669648, 19664994, 19664995, 20071362, 20686112, 21282462 and 21 more]; DLG4 [PMID 22807451]; EIF2S1 [PMID 3352609, 7622470, 7641700, 9930704, 11432733, 11513750 and 85 more]; FEZ1 [PMID 27247180, 27251275, 28930676, 35172151]; HDAC4 [PMID 10869435, 10958686, 16980613, 18509061, 20068231, 20363803 and 22 more]; HDAC5 [PMID 11081517, 16980613, 18184930, 18332134, 18509061, 18951085 and 26 more]; HDAC7 [PMID 15623513, 16980613, 18509061, 18617643, 21406692, 21413766 and 19 more]; KIF13B [PMID 17525332, 19664994, 19690332, 20058876, 20071362, 20166139 and 26 more]; MAPT [PMID 7706316, 8858002, 8999860, 9108484, 9614189, 9735171 and 85 more]; MYL9 [PMID 3036866, 3839510, 10092231, 10514500, 10704379, 11146558 and 72 more]; PARD3 [PMID 14653998, 18220336, 18452278, 18669648, 19276368, 20068231 and 24 more]; PINK1 [PMID 22238344]; PTK2 [PMID 8051157, 8824286, 10821872, 10958798, 11027591, 11035755 and 251 more]; RAB11FIP1 [PMID 28396819]; RAB11FIP2 [PMID 16775013, 20071362, 21712546, 22496350, 22553350, 22617229 and 8 more]; RNF41 [PMID 24259665]; STK3 [PMID 18691976, 19369195, 20071362, 20097925, 21712546, 21723128 and 8 more]; UTRN [PMID 19945424, 23312004].
MARK2 has its phosphorylation controlled by CDK1 [PMID 15302935, 16964243, 17192257, 18088087, 18220336, 18669648 and 47 more]; GSK3B [PMID 18424437, 18669648, 18691976, 19664994, 20097925, 21712546 and 4 more]; PRKACA [PMID 18691976, 19276368, 19369195, 20097925, 22067460, 23312004 and 6 more]; PRKCD [PMID 15084291, 15324659, 19011111, 21712546, 21983960, 22322096 and 10 more]; PRKCI [PMID 15084291, 15324659, 19011111, 21712546, 21983960, 22322096 and 10 more]; PRKCZ [PMID 15084291, 15324659, 19011111, 21712546, 21983960, 22322096 and 10 more]; PRKD1 [PMID 19011111, 23312004, 24670416, 24719451, 27251275, 32645325]; PRKD2 [PMID 19011111, 23312004, 24670416, 24719451, 27251275, 32645325]; STK11 [PMID 14976552, 17192257, 17573348, 18424437, 18691976, 19276368 and 25 more].